# C9J2B6
Organism: Homo sapiens

Ligands in cell-cell communication lists:
1. NTN1 (Netrin-1): listed by OmniPath ligrecextra